Art5 (MGI:MGI:107948)
GO-CAM causal activity model. Organism: Mus musculus.

Annotated activities:
- Art5 has NAD+ nucleosidase activity [PMID 8703012]
- O54739 has NAD+-protein-arginine ADP-ribosyltransferase activity [PMID 11587854]
- Art5 has NAD+-protein-arginine ADP-ribosyltransferase activity [PMID 8703012]
- Art5 acts causally upstream of or within obsolete protein ADP-ribosylation [PMID 8703012]
Other statements:
- Art5 (located in membrane) [PMID 8703012]
- O54739 (located in extracellular region) [PMID 11587854]